Receptor: Thy1
Organism: Mus musculus
Protein name: Thy-1 membrane glycoprotein

Ligands in cell-cell communication lists:
Adgre5 (Adhesion G protein-coupled receptor E5): listed by ConnectomeDB2025; inferred from the human pair; PMID 22210915
Fyn (Tyrosine-protein kinase Fyn): listed by CellTalkDB; PMID 25416548
Itgav (Integrin alpha-V): listed by LIANA mouse consensus
Itgb2 (Integrin beta-2): listed by LIANA mouse consensus
Itgb3 (Integrin beta-3): listed by ConnectomeDB2025; inferred from the human pair; PMID 29212879